Ortholog: recoverin
KEGG ortholog K13764
Symbol: RCVRN

[Pathways]
* Phototransduction (map04744)

[Functional classification]
* KEGG Orthology (KO) > Brite Hierarchies > Protein families: signaling and cellular processes > Domain-containing proteins not elsewhere classified
* Domain-containing proteins not elsewhere classified > EF-hand domain-containing proteins > Other EF-hand domain-containing proteins

[Genes in model organisms]
* Homo sapiens (human): RCVRN
* Mus musculus (house mouse): Rcvrn
* Rattus norvegicus (rat): Rcvrn
* Danio rerio (zebrafish): rcvrn2, rcvrna, rcvrn3, rcvrnb

[Cross-references]
* TC: 8.A.82.2.7

[References]
* Murakami A et al. Isolation of human retinal genes: recoverin cDNA and gene. Biochem Biophys Res Commun 187:234-44 (1992) PMID:1387789
* Chen CK et al. Ca(2+)-dependent interaction of recoverin with rhodopsin kinase. J Biol Chem 270:18060-6 (1995) PMID:7629115
* Ames JB et al. Structural basis for calcium-induced inhibition of rhodopsin kinase by recoverin. J Biol Chem 281:37237-45 (2006) doi:10.1074/jbc.M606913200
